# M1 mAChR-TRPC6-multiprotein complex

Organism: Rattus norvegicus
Source: CORUM
Purification: coimmunoprecipitation
Reference: PMID 15994335

Complex constitutes only after stimulation of M1 mAChRs with carbachol. The results of the examinations of the time course of these associations suggest that M1 mAChRs and PKC associate with TRPC6 channels at the same time or slightly earlier than FKBP12, calcineurin, and calmodulin and that the later proteins remain in the TRPC6 complex after M1 mAChRs and PKC have disappeared. Since the authors did not specify Protein kinase C , we used isoform Prkca.

Subunits (6):
- Calm1 (calmodulin 1): Calmodulin
- Chrm1 (cholinergic receptor, muscarinic 1): Muscarinic acetylcholine receptor M1
- Fblim1 (filamin binding LIM protein 1): Serine/threonine-protein phosphatase 2B catalytic subunit alpha isoform
- Fkbp1a (FKBP prolyl isomerase 1A): Protein Trpc6
- Ppp3ca (protein phosphatase 3 catalytic subunit alpha): Peptidyl-prolyl cis-trans isomerase FKBP1A
- Prkca (protein kinase C, alpha): Protein kinase C alpha type

Functions: protein phosphorylation; protein dephosphorylation; cation transport; channel activity; G-protein coupled acetylcholine receptor signaling pathway
